Pathway figure: Ah Receptor Pathway Intricacies
Paper: Ah Receptor Pathway Intricacies; Signaling Through Diverse Protein Partners and DNA-Motifs. D.P. Jackson, et al. Toxicol Res (Camb). 2015 Sep 1;4(5):1143-1158. PMC4714567, F3
Text mining of the figure suggests these Homo sapiens genes: AAA3, CYP1A1, AHR, ARNT, MAF, KLF6, RELA
Text mining of the figure suggests these Mus musculus genes: Cyp1a1, Myc, Ahr, dp, Arnt, Maf, Klf6, Rela

Caption: A) The canonical pathway involves AHR/Arnt heterodimer binding to the XREs flanking target gene promoters and functioning as a scaffold for a number of cofactors (including pRb) necessary for maximal transcriptional activation. B) The AHR forms a co-repressor complex with pRb to suppress E2F/DP mediated expression of S-phase genes. C) XRE binding by the AHR/Arnt heterodimerin close proximity to an antioxidant response element (ARE) in phase II metabolic gene promoters facilitates an interaction with the Nrf2/Maf heterodimer to induce gene expression. The prototypical target gene for this interaction is NQO1. D) Through an interaction with RelA, the AHR binds to NFκB target gene promoters including c-Myc and IL-6, to induce gene expression. The precise nature of the DNA binding site remains unresolved—that is, a RelA driven interaction at a NFκB response element or binding to a novel AHR/RelA response element. E) Modulation of estrogen receptor (ER) signaling by direct AHR/Arnt heterodimer interactions suppressing ER mediated gene expression, or by steric hinderance of ER DNA binding due to overlapping XRE and ERE sites (not depicted). F) The novel NC-XRE pathway involves an AHR/KLF6 interaction and DNA binding to NC-XRE motifs flanking target genes such as PAI-1,p21cip1 and E-cadherin (see ).
